# β-Amyloid Cleaving Enzyme (BACE1)
Organism: Homo sapiens
Source: TCDB, family

Members (3):
1. BACE1, BACE2, PGC